Thyroxine
Anguilla anguilla, Comparative Toxicogenomics Database, MeSH D013974

Thyroxine results in decreased expression of mRNA:
- TSHB (PMID 9356215)
